Reaction: H(+) + ADP + N-(2,3-dihydroxybenzoyl)-L-serine + phosphate = ATP + 2,3-dihydroxybenzoate + L-serine
Mass and charge balanced.
Compounds:
- H(+) (MNXM1; mnx:PROTON), H, charge 1, SMILES [H+]
- ADP (MNXM40333; chebi:456216), C10H12N5O10P2, charge -3, SMILES NC1=NC=NC2=C1N=CN2[C@@H]1O[C@H](COP(=O)([O-])OP(=O)([O-])[O-])[C@@H](O)[C@H]1O
- N-(2,3-dihydroxybenzoyl)-L-serine (MNXM729151; chebi:58154), C10H10NO6, charge -1, SMILES O=C(N[C@@H](CO)C(=O)[O-])C1=CC=CC(O)=C1O
- phosphate (MNXM9; chebi:43474), HO4P, charge -2, SMILES [H]OP(=O)([O-])[O-]
- ATP (MNXM3; chebi:30616), C10H12N5O13P3, charge -4, SMILES NC1=NC=NC2=C1N=CN2[C@@H]1O[C@H](COP(=O)([O-])OP(=O)([O-])OP(=O)([O-])[O-])[C@@H](O)[C@H]1O
- 2,3-dihydroxybenzoate (MNXM455; chebi:36654), C7H5O4, charge -1, SMILES O=C([O-])C1=C(O)C(O)=CC=C1
- L-serine (MNXM737787; chebi:33384), C3H7NO3, charge 0, SMILES [NH3+][C@@H](CO)C(=O)[O-]

The same reaction in each source database:
- ModelSEED: ATP + L-Serine + 2,3-Dihydroxybenzoate = ADP + Phosphate + H+ + 2,3-Dihydroxy-N-benzoyl-L-serine

Names: 2,3-Dihydroxybenzoate:L-serine ligase; enterobactin synthase
EC numbers: 6.3.2.14 (enterobactin synthase)
Source identifiers: ModelSEED rxn01097
MetaNetX MNXR134270
